Protein: Wnk1 (WNK lysine deficient protein kinase 1)
Species: Mus musculus
Database: PhosphoSitePlus regulatory sites
Protein type: EC 2.7.11.1; KINASE; Kinase, protein; Protein kinase, Other; Protein kinase, Ser/Thr (non-receptor)
UniProt: P83741

Modified sites with a known effect (1):
- S378 phosphorylation: LATLKRAsFAKSVIG | domain Pkinase | function: phosphorylation; enzymatic activity, induced | note: induces NKCC1 phosphorylation | PMID 34289367
